Pathway figure: IL‐15 in muscle and bone
Paper: Interleukin 15: A new intermediary in the effects of exercise and training on skeletal muscle and bone function. Ziqiang Duan, et al. J Cell Mol Med. 2024 Nov;28(22). PMC11599876, F1
Candidate Homo sapiens genes, from OCR of the figure and alias matching: IL15, TNFSF11, JAK1, JAK2, JAK3, TYK2, SOAT1, STAT1, STAT2, STAT3, STAT4, STAT6, STAT5A, STAT5B, EPHB2, MAPK1, MAPK3, PPARA, PPARD, PPARG, PPARGC1A, FAP, CEL, GLMN

Caption: Role of IL‐15 in muscle and bone. (1) IL‐15 enhances mitochondrial biogenesis in myofibers and the skeletal muscle energy supply by promoting the expression of PPAR δ and PGC‐1α. (2) IL‐15 acts through the JAK/STAT pathway, inhibits the lipogenic differentiation of FAPs, and promotes myofiber regeneration. (3) IL‐15/IL‐15Rα signalling regulates the differentiation of osteoblasts and mediates the generation of osteocytes, thereby affecting the structure of bone tissue. (4) IL‐15 and RANKL act synergistically through the ERK signalling pathway to promote osteoclastogenesis and affect bone tissue structure
